Disease: Kosaki overgrowth syndrome
KEGG disease H02872
Category: Congenital malformation

Kosaki overgrowth syndrome (KOGS) is a novel syndrome characterized by skeletal overgrowth. Moreover, various degrees of abnormalities of the connective tissue and central nervous system are also often present. It has been reported that gain-of-function mutations in PDGFRB cause this syndrome. PDGFRB encodes platelet-derived growth factor receptor-beta, which plays a critical role in cell growth.

[Genes]
  PDGFRB (platelet derived growth factor receptor beta)

[Classification]
  Human diseases in ICD-11 classification > 20 Developmental anomalies > Multiple developmental anomalies or syndromes > LD2C  Overgrowth syndromes

[Cross-references]
  ICD-11: LD2C
  OMIM: 616592

[References]
  Takenouchi T et al. Progressive cerebral and coronary aneurysms in the original two patients with Kosaki overgrowth syndrome. Am J Med Genet A 185:999-1003 (2021) doi:10.1002/ajmg.a.62027
  Takenouchi T et al. Novel overgrowth syndrome phenotype due to recurrent de novo PDGFRB mutation. J Pediatr 166:483-6 (2015) doi:10.1016/j.jpeds.2014.10.015
  Takenouchi T et al. Kosaki overgrowth syndrome: A newly identified entity caused by pathogenic variants in platelet-derived growth factor receptor-beta. Am J Med Genet C Semin Med Genet 181:650-657 (2019) doi:10.1002/ajmg.c.31755
